D-Phenylalanine (cpd01526) in ModelSEED biochemistry

formula C9H11NO2, charge 0, mass 165.0; SMILES [NH3+][C@H](Cc1ccccc1)C(=O)[O-]; InChIKey COLNVLDHVKWLRT-MRVPVSSYSA-N

Synonyms: (2R)-2-ammonio-3-phenylpropanoate; (2R)-2-azaniumyl-3-phenylpropanoate; D-alpha-Amino-beta-phenylpropionic acid; D-alpha-amino-beta-phenylpropionic acid

KEGG C02265; MetaCyc CPD-216; ChEBI 57981

Formed in:
- H2O + ATP + L-Phenylalanine => PPi + AMP + H+ + D-Phenylalanine (rxn00485, EC 5.1.1.11)
- L-Phenylalanine <=> D-Phenylalanine (rxn54734)
- H2O + D-phenylalanyl-tRNA(Phe) <=> H+ + D-Phenylalanine + tRNA(Phe) (rxn56785)
Consumed in:
- 2-Oxoglutarate + D-Phenylalanine <=> Phenylpyruvate + D-Glutamate (rxn01156, EC 2.6.1.21)
- Acetyl-CoA + D-Phenylalanine <=> CoA + H+ + N-Acetyl-D-phenylalanine (rxn02754, EC 2.3.1.36)
- H2O + D-Phenylalanine + A <=> NH3 + Phenylpyruvate + AH2 (rxn05991, EC 1.4.99.1)